RAPGEF6
Type: protein
Organism: Homo sapiens
Identifier: Q8TEU7
Protein name: Rap guanine nucleotide exchange factor 6

Targets:
RAPGEF6 up-regulates HRAS as a guanine nucleotide exchange factor. PMID 19201597
RAPGEF6 up-regulates NRAS as a guanine nucleotide exchange factor. PMID 19201597